Target: CRABP2+RARG+RXRG
Organism: Homo sapiens
Identifier: complex of P13631_P29373_P48443

Regulation collected from pathway and interaction resources:
1. Signalling regulators without a cited paper, each acts on CRABP2+RARG+RXRG: ALDH1A1, ALDH1A2, ALDH1A3 [CellChatDB, CellPhoneDB]

Intercellular roles and location: intracellular, receptor, transmembrane